Organism: Bacillus cereus (strain B4264)

Sub-pathway: L-tryptophan from chorismate
Step 2 of 5: Anthranilate phosphoribosyltransferase, gene trpD (BCB4264_A1293), UniProt B7HGZ8, EC 2.4.2.18
  N-(5-phospho-beta-D-ribosyl)anthranilate + diphosphate = 5-phospho-alpha-D-ribose 1-diphosphate + anthranilate [RHEA:11768]
  Cofactors: Mg(2+)
  Function: Catalyzes the transfer of the phosphoribosyl group of 5-phosphorylribose-1-pyrophosphate (PRPP) to anthranilate to yield N-(5'-phosphoribosyl)-anthranilate (PRA).
  Evidence for the pathway: by sequence model
Step 3 of 5: N-(5'-phosphoribosyl)anthranilate isomerase, gene trpF (BCB4264_A1295), UniProt B7HH00, EC 5.3.1.24
  N-(5-phospho-beta-D-ribosyl)anthranilate = 1-(2-carboxyphenylamino)-1-deoxy-D-ribulose 5-phosphate [RHEA:21540]
  Evidence for the pathway: by sequence model
Step 4 of 5: Indole-3-glycerol phosphate synthase, gene trpC (BCB4264_A1294), UniProt B7HGZ9, EC 4.1.1.48
  1-(2-carboxyphenylamino)-1-deoxy-D-ribulose 5-phosphate + H(+) = (1S,2R)-1-C-(indol-3-yl)glycerol 3-phosphate + CO2 + H2O [RHEA:23476]
  Evidence for the pathway: by sequence model
Step 5 of 5: Tryptophan synthase alpha chain, gene trpA (BCB4264_A1297), UniProt B7HH02, EC 4.2.1.20
  (1S,2R)-1-C-(indol-3-yl)glycerol 3-phosphate + L-serine = D-glyceraldehyde 3-phosphate + L-tryptophan + H2O [RHEA:10532]
  Function: The alpha subunit is responsible for the aldol cleavage of indoleglycerol phosphate to indole and glyceraldehyde 3-phosphate.
  Evidence for the pathway: by sequence model
Step 5 of 5: Tryptophan synthase beta chain, gene trpB (BCB4264_A1296), UniProt B7HH01, EC 4.2.1.20
  (1S,2R)-1-C-(indol-3-yl)glycerol 3-phosphate + L-serine = D-glyceraldehyde 3-phosphate + L-tryptophan + H2O [RHEA:10532]
  Cofactors: pyridoxal 5'-phosphate
  Function: The beta subunit is responsible for the synthesis of L-tryptophan from indole and L-serine.
  Evidence for the pathway: by sequence model

Pathway: L-tryptophan biosynthesis (amino-acid biosynthesis) in Bacillus cereus (strain B4264).
